MetaCyc pathway: 5-methoxybenzimidazolyl adenosylcobamide biosynthesis from adenosylcobinamide-GDP

3 reactions in ModelSEED biochemistry, ordered through shared intermediates.

1. rxn44112 | unnamed reaction | Nicotinate ribonucleotide + 5-methoxy-benzimidazole <=> H+ + Niacin + 5-methoxybenzimidazole ribotide phosphate
2. rxn44147 | unnamed reaction | Adenosylcobinamide-GDP + 5-methoxybenzimidazole ribotide phosphate <=> H+ + GMP + 5-methoxybenzimidazolylcobamide
3. rxn46981 | unnamed reaction | H2O + 5-methoxybenzimidazolylcobamide <=> Phosphate + 5-methoxybenzimidazolyl cobamide

Classes: Adenosylcobamide Biosynthesis; Cobamide de novo Biosynthesis; Cobamide Biosynthesis; Vitamin Biosynthesis; Cofactor, Prosthetic Group, Electron Carrier, and Vitamin Biosynthesis